Text mining of the figure suggests these Homo sapiens genes: MAPK1, MAPK3, MAPK11, MAPK12, MAPK13, MAPK14, MAPK8, MAPK9, MAPK10, PIK3CA, PIK3CB, PIK3CD, PIK3CG, PIK3R3, PIK3R4, PIK3R5, PIK3R6, PIK3R1, PIK3R2, EPHB2, AKT1, AKT2, AKT3, GTF2H2, IFI44, WDR77, H3P33, CRK, AIMP2, GRAP2, AHSA1, POLDIP2, RUNX2, BGLAP, ALPP, ATHS, SLPI, CCL27, ATRNL1, PDLIM3, NAT10, ASRGL1, CREB1, CREB3, CREB5, CREB3L1, CREB3L2, CREB3L3, CREB3L4, CREM, ATF1, ATF2, NOS2, ISYNA1, IL6, IL1B, PTGS2, MTCO2P12, TNF

Caption: The effects of RSV on MAPK (ERK 1/2/, p38 MAPK and JNK) signalling pathways. The activation of MAPKs pathway results in the upregulation of osteogenic genes which favours osteoblastogenesis. FoxO1 transcriptional activity increases in response to PI3K/AKT signalling inhibition, which lowers oxidative stress. The generation of inflammatory cytokines that promote osteoclast differentiation or activation can be reduced through CREB phosphorylation in MAPK signalling suppression. Abbreviations: MAPK: Mitogen-activated protein kinases; ERK 1/2: extracellular signal-regulated kinase 1/2; JNK: c-Jun N-terminal kinases/stress-activated protein kinases; RunX2: runt-related transcription factor; ALP: Alkaline phosphatase; OCN: Osteocalcin; ONN: Osteonectin; PI3K: Phosphatidylinositol 3-kinase; Akt: protein kinase B; CREB: Cyclic-AMP (cAMP)-response element binding protein; iNOS: nitric oxide synthase; Cox2: cyclooxygenase-2; TNFα: tumour necrosis alpha; IL-1: Interleukin-1; IL-6: Interleukin-6
Paper: Revisiting Resveratrol as an Osteoprotective Agent: Molecular Evidence from In Vivo and In Vitro Studies. Haryati Ahmad Hairi, et al. Biomedicines. 2023 May;11(5). PMC10216404, F3
Pathway figure: Effects of RSV on MAPK (ERK 1/2/, p38 MAPK and JNK) signalling pathways
